Organism: Mus musculus

Receptors in cell-cell communication lists:
Pigr (Polymeric immunoglobulin receptor): listed by LIANA mouse consensus

Ligand: Piga
Protein name: Phosphatidylinositol N-acetylglucosaminyltransferase subunit A